Subunit: IGKV1-39
Organism: Homo sapiens

Complexes listed under this subunit:
IGKV1-39 x2 [PDB; PDB:3upa]